Automatic matches of the figure's words to Homo sapiens gene names (unchecked): CMKLR1, SAMD9, SLA, CCRL2, DDX60, SAMHD1, ISG15, CD4, IRF9, MX1, BST2, OAS1, IRF7, IFITM1, OAS2, OAS3, POGZ
Automatic matches of the figure's words to Mus musculus gene names (unchecked): Cmklr1, Sla, Ccrl2, Ddx60, Samhd1, Isg15, Cd4, Irf9, Mx1, Ifna, Bst2, ap, Irf7, Ifitm1, Oas2, Oas3, H3, Pogz

Caption: Network of genes regulated after 48 h of chemerin (huChem-157)-treatment in at least two ovarian cancer cell lines, and connection to tumor growth inhibition. Activation of the network of interferon response genes is mediated by IFNα-induced formation of the upstream regulator and transcription factor ISGF3 (ISGF3 target genes are indicated by an asterisk). Broken arrows indicate transcriptional activation, other arrows protein interaction. Connection of genes to growth inhibition is indicated using solid arrows. The color intensity represents the measured grade of mRNA up- (red) or –down-regulation (green). * Type I interferon response genes (Ingenuity pathway analysis (IPA) software, Qiagen).
Paper: Anti-Tumoral Effect of Chemerin on Ovarian Cancer Cell Lines Mediated by Activation of Interferon Alpha Response. Meike Schmitt, et al. Cancers (Basel). 2022 Sep;14(17):4108. PMC9454566, F9
Pathway figure: Anti-Tumoral Effect of Chemerin on Ovarian Cancer Cell Lines Mediated by Activation of Interferon Alpha Response
